HMX1: pathway-derived functional interactions
Reactome functional interaction network. Organism: Homo sapiens.

HMX1 is acted on by [expression control] CTBP2, SUZ12.